Target: CYP2B6
Organism: Homo sapiens
Identifier: P20813
Protein name: Cytochrome P450 2B6

Regulation collected from pathway and interaction resources:
1. NR1I2+RXRA complex activates CYP2B6 [SPIKE; PMID 12695351, 19158313]
2. VDR (Vitamin D3 receptor) activates CYP2B6 [SPIKE; PMID 11991950]
3. Signalling regulators without a cited paper, each activates CYP2B6: EBP, EGR1, FOXL2 [Wang]
4. Signalling regulators without a cited paper, each acts on CYP2B6: PRKACA [iPTMnet]
5. NR1I3 (Nuclear receptor subfamily 1 group I member 3) induces transcription of CYP2B6 [ExTRI, GEREDB, NTNU.Curated, SIGNOR, TRRUST, DoRothEA confidence D; PMID 10037683, 11075820, 11256950, 11502872, 12571232, 14570762, 14683479, 16449384, 16623664, 18303024, 18332083, 18677425, 19041682, 19467232, 19702527, 19928584, 21965327, 22484313, 22761658, 9742082]
6. NR1I2 (Nuclear receptor subfamily 1 group I member 2) induces transcription of CYP2B6 [ARACNe-GTEx, ExTRI, TRRUST, DoRothEA confidence D; PMID 11114890, 11502872, 12571232, 14683479, 14709618, 18096673, 19928584, 20624854]
7. NR5A1 (Steroidogenic factor 1) induces transcription of CYP2B6 [ExTRI, NTNU.Curated, TRRUST, DoRothEA confidence D; PMID 10731122, 12943735, 15666827, 7789992, 8395654, 9099900, 9973254]
8. HNF4A (Hepatocyte nuclear factor 4-alpha) induces transcription of CYP2B6 [ARACNe-GTEx, ExTRI, GEREDB, PAZAR, TRRUST, DoRothEA confidence A; PMID 16540586, 18666237, 19467232, 8751713]
9. NR3C1 (Glucocorticoid receptor) induces transcription of CYP2B6 [ExTRI, GEREDB, NTNU.Curated; PMID 11093784, 12695351, 14683479, 19702527]
10. ESR1 (Estrogen receptor) induces transcription of CYP2B6 [ExTRI, HTRIdb; PMID 20079471, 22484313, 18414489]
11. EGR1 (Early growth response protein 1) induces transcription of CYP2B6 [ExTRI, PAZAR, SIGNOR, TRRUST, DoRothEA confidence A; PMID 18303024, 19467232]
12. AHR (Aryl hydrocarbon receptor) induces transcription of CYP2B6 [TRRUST, DoRothEA confidence D; PMID 19928584]
13. ATF5 (Cyclic AMP-dependent transcription factor ATF-5) induces transcription of CYP2B6 [ExTRI, GEREDB, SIGNOR, TRRUST, DoRothEA confidence D; PMID 18332083]
14. CEBPA (CCAAT/enhancer-binding protein alpha) induces transcription of CYP2B6 [ExTRI, NTNU.Curated, PAZAR, DoRothEA confidence D; PMID 20624854]
15. CTNNB1 (Catenin beta-1) induces transcription of CYP2B6 [TFactS; PMID 15471898]
16. FOXM1 (Forkhead box protein M1) induces transcription of CYP2B6 [ExTRI, NTNU.Curated; PMID 8751713]
17. hsa-miR-605-3p targets the mRNA of CYP2B6 [miRTarBase; PMID 31766967]
18. Small molecules without a cited paper, each acts on CYP2B6: 126941, 216239, 2375, 2478, 2733526, 3690, 5291, 5453, 65702 [CancerDrugsDB]

Intercellular roles and location: intracellular, receptor